Pathway figure: Pharmacometabolomic mechanisms of resistance
Paper: Mass spectrometry-based metabolomics in recurrent ischemic stroke: pathophysiological insights, treatment resistance, and synergistic therapies. Shiyang Liu, et al. Eur J Med Res. 2026;31(NA). PMC12860104, F2

Caption: Pharmacometabolomic mechanisms of resistance. Metabolomic insights into mechanisms of antiplatelet therapy resistance. A Clopidogrel is a prodrug requiring hepatic bioactivation, primarily by CYP2C19. Genetic polymorphisms or drug–drug interactions can reduce enzyme activity, leading to insufficient levels of the active metabolite and failure to inhibit the platelet P2Y12 receptor. MS directly measures the active metabolite level, providing a functional readout beyond genotyping. B Aspirin inhibits COX-1 to block thromboxane A2 production. However, in some patients, accumulated arachidonic acid substrate is "shunted" down the alternative 12-lipoxygenase (12-LOX) pathway, producing the pro-thrombotic mediator 12-HETE, bypassing the aspirin effect. MS lipidomics can identify elevated 12-HETE as a marker of this specific resistance mechanism
